Organism: Homo sapiens

Regulation collected from pathway and interaction resources:
- hsa-miR-133b targets the mRNA of [this gene product] [miRTarBase; PMID 23451058]
- hsa-miR-451a targets the mRNA of [this gene product] [miRTarBase; PMID 24574214]
- Binding partners, no direction known: EPRS1 [HPRD, SPIKE; PMID 16169070]; QARS1 [HPRD, SPIKE; PMID 16169070]

Intercellular roles and location: adhesion, cell adhesion, intracellular, plasma membrane

Target: CPNE3
Identifier: O75131
Protein name: Copine-3